Quercetin (part 11 of 11)
Rattus norvegicus, Comparative Toxicogenomics Database, MeSH D011794

- Quercetin results in decreased reactive oxygen species biosynthetic process, in Heart, Heart Ventricles, Myocardium (PMID 21775390)
- YWHAG protein promotes the reaction [Quercetin inhibits the reaction [Doxorubicin results in increased reactive oxygen species biosynthetic process]], in Myocytes, Cardiac (PMID 30636491)
- zinc protoporphyrin inhibits the reaction [Quercetin inhibits the reaction [Ethanol results in increased reactive oxygen species biosynthetic process]], in Hepatocytes, Cells, Cultured (PMID 23265624)
- Quercetin inhibits the reaction [Cadmium results in increased reactive oxygen species metabolic process], in Cerebral Cortex (PMID 24952260)
- Quercetin inhibits the reaction [Cadmium results in increased reactive oxygen species metabolic process], in Hippocampus (PMID 24952260)
- Quercetin inhibits the reaction [Cadmium results in increased reactive oxygen species metabolic process], in Hypothalamus (PMID 24952260)
- Quercetin inhibits the reaction [triptolide results in increased reactive oxygen species metabolic process], in Leydig Cells (PMID 26277538)
- Quercetin inhibits the reaction [[Warfarin co-treated with Vitamin K] results in increased regulation of blood pressure], in Arteries (PMID 23117658)
- Quercetin inhibits the reaction [Estradiol results in increased regulation of body fluid levels], in Uterus (PMID 28341573)
- Quercetin affects regulation of carbohydrate metabolic process, in Serum (PMID 21250691)
- [Quercetin affects regulation of carbohydrate metabolic process] which results in decreased abundance of Blood Glucose, in Serum (PMID 21250691)
- [Quercetin affects regulation of carbohydrate metabolic process] which results in increased abundance of Lactic Acid, in Serum (PMID 21250691)
- Quercetin affects regulation of cellular response to drug, in Microsomes, Liver (PMID 38401715)
- [Quercetin affects regulation of cellular response to drug] which results in decreased metabolism of Ticagrelor, in Microsomes, Liver (PMID 38401715)
- [[Quercetin affects regulation of cellular response to drug] which results in decreased metabolism of Ticagrelor] which results in decreased abundance of AR C124910XX, in Microsomes, Liver (PMID 38401715)
- Quercetin affects regulation of cholesterol metabolic process, in Serum (PMID 21250691)
- [Quercetin affects regulation of cholesterol metabolic process] which results in increased abundance of Cholesterol, LDL, in Serum (PMID 21250691)
- Quercetin affects regulation of glomerular filtration (PMID 25578686)
- Quercetin affects the reaction [titanium dioxide affects regulation of glomerular filtration] (PMID 25578686)
- Quercetin inhibits the reaction [Cadmium Chloride results in increased regulation of glutathione biosynthetic process], in Kidney (PMID 38071864)
- Quercetin affects regulation of lipoprotein metabolic process, in Serum (PMID 21250691)
- Quercetin inhibits the reaction [[XDH protein co-treated with Hypoxanthine] affects regulation of membrane permeability], in Pancreas, Acinar Cells, Cells, Cultured (PMID 24593786)
- Quercetin analog affects regulation of mitochondrial membrane potential, in Neuroglia, Cell Line, Tumor (PMID 22275840)
- [Quercetin co-treated with Polylactic Acid-Polyglycolic Acid Copolymer] inhibits the reaction [Ethanol affects regulation of mitochondrial membrane potential], in Stomach, Mitochondria (PMID 22257724)
- Quercetin inhibits the reaction [cadmium acetate affects regulation of mitochondrial membrane potential], in Kidney Tubules, Proximal, Cells, Cultured (PMID 23534466)
- Quercetin inhibits the reaction [Cadmium Chloride affects regulation of mitochondrial membrane potential], in Frontal Lobe, Mitochondria (PMID 27389774)
- Quercetin inhibits the reaction [Cadmium Chloride affects regulation of mitochondrial membrane potential], in Hippocampus, Mitochondria (PMID 27389774)
- Quercetin inhibits the reaction [Diethylhexyl Phthalate affects regulation of mitochondrial membrane potential], in Kidney, Mitochondria (PMID 35510228)
- Quercetin inhibits the reaction [Hydrogen Peroxide affects regulation of mitochondrial membrane potential], in Myoblasts, Cardiac, Cell Line (PMID 14505808)
- Quercetin inhibits the reaction [triptolide affects regulation of mitochondrial membrane potential], in Leydig Cells (PMID 26277538)
- Quercetin affects regulation of retinoic acid receptor signaling pathway, in Serum (PMID 25151738)
- Quercetin affects the reaction [Monocrotaline affects regulation of systemic arterial blood pressure] (PMID 25460361)
- Quercetin inhibits the reaction [sodium arsenite affects regulation of testosterone biosynthetic process], in Testis (PMID 25539033)
- Quercetin inhibits the reaction [[sodium arsenite affects regulation of testosterone biosynthetic process] which results in decreased abundance of Testosterone], in Testis (PMID 25539033)
- Quercetin inhibits the reaction [[sodium arsenite affects regulation of testosterone biosynthetic process] which results in decreased abundance of Testosterone], in Plasma (PMID 25539033)
- Quercetin affects regulation of thyroid hormone generation, in Serum (PMID 25151738)
- Quercetin affects the reaction [titanium dioxide affects regulation of urine volume] (PMID 25578686)
- Quercetin analog results in increased release of cytochrome c from mitochondria, in Neuroglia, Cell Line, Tumor (PMID 22275840)
- Quercetin inhibits the reaction [Cadmium Chloride results in increased release of cytochrome c from mitochondria], in Frontal Lobe, Mitochondria (PMID 27389774)
- Quercetin inhibits the reaction [Cadmium Chloride results in increased release of cytochrome c from mitochondria], in Hippocampus, Mitochondria (PMID 27389774)
- Quercetin inhibits the reaction [Hydrogen Peroxide results in increased release of cytochrome c from mitochondria], in Myoblasts, Cardiac, Cell Line (PMID 14505808)
- Quercetin affects response to ischemia, in Kidney (PMID 25322861)
- Quercetin inhibits the reaction [gallium arsenide results in increased response to oxidative stress], in Kidney (PMID 21783994)
- Quercetin inhibits the reaction [gallium arsenide results in increased response to oxidative stress], in Liver (PMID 21783994)
- Quercetin inhibits the reaction [Reserpine results in increased response to oxidative stress], in Brain (PMID 14685008)
- Quercetin results in increased response to radiation, in Mammary Glands, Animal, Cell Line, Tumor (PMID 27041924)
- [Quercetin results in increased response to radiation] which results in increased expression of CASP3 protein modified form, in Mammary Glands, Animal, Cell Line, Tumor (PMID 27041924)
- Quercetin inhibits the reaction [[Fenitrothion affects serotonin metabolic process] which results in increased abundance of Serotonin], in Fetus, Brain (PMID 32034696)
- Quercetin inhibits the reaction [Cadmium results in decreased spermatogenesis], in Seminiferous Tubules, Spermatozoa (PMID 32347499)
- Quercetin inhibits the reaction [Diethylhexyl Phthalate results in decreased spermatogenesis], in Testis (PMID 25882133)
- Quercetin inhibits the reaction [estradiol 3-benzoate results in decreased spermatogenesis], in Seminiferous Tubules (PMID 24316378)
- Quercetin inhibits the reaction [Fenitrothion results in decreased spermatogenesis], in Testis (PMID 26264430)
- Quercetin inhibits the reaction [Diethylhexyl Phthalate results in decreased sperm motility], in Epididymis (PMID 25882133)
- Quercetin inhibits the reaction [Levetiracetam results in decreased sperm motility], in Blood, Serum (PMID 37098359)
- Quercetin inhibits the reaction [manganese chloride results in decreased sperm motility], in Spermatozoa (PMID 28040552)
- Quercetin inhibits the reaction [Diethylhexyl Phthalate results in decreased succinate dehydrogenase activity], in Kidney, Mitochondria (PMID 35510228)
- [Quercetin co-treated with Polylactic Acid-Polyglycolic Acid Copolymer] inhibits the reaction [Ethanol results in decreased succinate dehydrogenase (ubiquinone) activity], in Stomach, Mitochondria (PMID 22257724)
- Quercetin inhibits the reaction [Lipopolysaccharides affects sulfur compound metabolic process], in Blood (PMID 11401418)
- Quercetin inhibits the reaction [[Lipopolysaccharides affects sulfur compound metabolic process] which results in decreased abundance of Sulfhydryl Compounds], in Blood (PMID 11401418)
- Quercetin inhibits the reaction [AGT protein results in increased superoxide anion generation], in Aorta, Thoracic (PMID 17374653)
- Quercetin inhibits the reaction [Ditiocarb results in increased superoxide anion generation], in PC12 Cells (PMID 22524206)
- Quercetin inhibits the reaction [EDN1 protein results in increased superoxide anion generation], in Aorta (PMID 18436224)
- Quercetin inhibits the reaction [Glucose results in increased superoxide anion generation], in PC12 Cells (PMID 22524206)
- Quercetin inhibits the reaction [NADP analog results in increased superoxide anion generation], in Myocytes, Smooth Muscle (PMID 25562607)
- Quercetin inhibits the reaction [NADP results in increased superoxide anion generation], in Aorta, Myocytes, Smooth Muscle (PMID 18801486)
- Quercetin inhibits the reaction [Tetradecanoylphorbol Acetate results in increased superoxide anion generation], in Aorta (PMID 18436224)
- Quercetin results in decreased superoxide anion generation, in Aorta (PMID 19903466)
- Atenolol promotes the reaction [Quercetin inhibits the reaction [Isoproterenol results in decreased superoxide dismutase activity]], in Heart (PMID 22391854)
- [Quercetin binds to cadmium telluride analog] inhibits the reaction [Freund's Adjuvant results in decreased superoxide dismutase activity], in Membranes (PMID 23994749)
- [Quercetin co-treated with Atrazine] results in increased superoxide dismutase activity, in Epididymis (PMID 22897171)
- Quercetin inhibits the reaction [Acetaminophen results in decreased superoxide dismutase activity], in Plasma (PMID 20804811)
- Quercetin inhibits the reaction [Acetaminophen results in decreased superoxide dismutase activity], in Liver (PMID 20804811)
- Quercetin inhibits the reaction [Acetaminophen results in decreased superoxide dismutase activity], in Kidney (PMID 20804811)
- Quercetin inhibits the reaction [Acetaminophen results in decreased superoxide dismutase activity], in Lung (PMID 20804811)
- Quercetin inhibits the reaction [Acetaminophen results in decreased superoxide dismutase activity], in Brain (PMID 20804811)
- Quercetin inhibits the reaction [Acetaminophen results in decreased superoxide dismutase activity], in Heart (PMID 20804811)
- Quercetin inhibits the reaction [Acetaminophen results in decreased superoxide dismutase activity], in Testis (PMID 20804811)
- Quercetin inhibits the reaction [Cadmium Chloride results in decreased superoxide dismutase activity], in Testis (PMID 22356231)
- Quercetin inhibits the reaction [Cadmium Chloride results in decreased superoxide dismutase activity], in Spermatozoa (PMID 22356231)
- Quercetin inhibits the reaction [Cadmium results in decreased superoxide dismutase activity], in Heart (PMID 23543441)
- Quercetin inhibits the reaction [Cadmium results in decreased superoxide dismutase activity], in Testis (PMID 32347499)
- Quercetin inhibits the reaction [Cadmium results in decreased superoxide dismutase activity], in Liver (PMID 35714484)
- Quercetin inhibits the reaction [Carbon Tetrachloride results in decreased superoxide dismutase activity], in Liver (PMID 22989100)
- Quercetin inhibits the reaction [Ciprofloxacin results in decreased superoxide dismutase activity], in Kidney (PMID 25929518)
- Quercetin inhibits the reaction [Cisplatin results in decreased superoxide dismutase activity], in Kidney (PMID 25737657)
- Quercetin inhibits the reaction [Cyclophosphamide results in decreased superoxide dismutase activity], in Kidney (PMID 34748891)
- Quercetin inhibits the reaction [Cyclophosphamide results in decreased superoxide dismutase activity], in Liver (PMID 34748891)
- Quercetin inhibits the reaction [Diethylhexyl Phthalate results in decreased superoxide dismutase activity], in Testis (PMID 25882133)
- Quercetin inhibits the reaction [Ethanol results in decreased superoxide dismutase activity], in Hepatocytes, Cells, Cultured (PMID 23265624, 23994557)
- Quercetin inhibits the reaction [Fenitrothion results in decreased superoxide dismutase activity], in Fetus, Liver (PMID 33439051)
- Quercetin inhibits the reaction [Fenitrothion results in increased superoxide dismutase activity], in Fetus, Brain (PMID 32034696)
- Quercetin inhibits the reaction [ferric nitrilotriacetate results in decreased superoxide dismutase activity], in Kidney (PMID 15198074)
- Quercetin inhibits the reaction [Food Additives results in decreased superoxide dismutase activity], in Kidney (PMID 16758767)
- Quercetin inhibits the reaction [Food Additives results in decreased superoxide dismutase activity], in Brain (PMID 16758767)
- Quercetin inhibits the reaction [Food Additives results in increased superoxide dismutase activity], in Liver (PMID 16758767)
- Quercetin inhibits the reaction [Galactose results in decreased superoxide dismutase activity], in Liver (PMID 17211565)
- Quercetin inhibits the reaction [Galactose results in decreased superoxide dismutase activity], in Brain (PMID 17211565)
- Quercetin inhibits the reaction [Glucose results in decreased superoxide dismutase activity], in PC12 Cells (PMID 22524206)
- Quercetin inhibits the reaction [Hydrochloric Acid results in decreased superoxide dismutase activity], in Serum (PMID 24122261)
- Quercetin inhibits the reaction [Isoproterenol results in decreased superoxide dismutase activity], in Heart (PMID 22391854)
- Quercetin inhibits the reaction [Isoproterenol results in decreased superoxide dismutase activity], in Serum (PMID 24117263)
- Quercetin inhibits the reaction [lipopolysaccharide, E. coli O26-B6 results in decreased superoxide dismutase activity], in Lung (PMID 25995762)
- Quercetin inhibits the reaction [manganese chloride results in decreased superoxide dismutase activity], in Brain (PMID 28040552)
- Quercetin inhibits the reaction [manganese chloride results in decreased superoxide dismutase activity], in Testis (PMID 28040552)
- Quercetin inhibits the reaction [manganese chloride results in decreased superoxide dismutase activity], in Epididymis (PMID 28040552)
- Quercetin inhibits the reaction [Methotrexate results in decreased superoxide dismutase activity], in Liver (PMID 39988050)
- Quercetin inhibits the reaction [Petroleum results in decreased superoxide dismutase activity], in Testis (PMID 25046308)
- Quercetin inhibits the reaction [Petroleum results in decreased superoxide dismutase activity], in Spermatozoa (PMID 25046308)
- Quercetin inhibits the reaction [Petroleum results in decreased superoxide dismutase activity], in Brain (PMID 25046308)
- Quercetin inhibits the reaction [[Petroleum results in increased abundance of Volatile Organic Compounds] which results in decreased superoxide dismutase activity], in Placenta (PMID 38387710)
- Quercetin inhibits the reaction [Rotenone results in increased superoxide dismutase activity], in Brain (PMID 23357119)
- Quercetin inhibits the reaction [Sodium Fluoride results in decreased superoxide dismutase activity], in Brain (PMID 22870923)
- Quercetin inhibits the reaction [Sodium Fluoride results in decreased superoxide dismutase activity], in Prefrontal Cortex (PMID 39613240)
- Quercetin inhibits the reaction [Streptozocin results in decreased superoxide dismutase activity], in Penis (PMID 21664865)
- Quercetin inhibits the reaction [Streptozocin results in decreased superoxide dismutase activity], in Aorta (PMID 26690102)
- Quercetin inhibits the reaction [triptolide results in decreased superoxide dismutase activity], in Leydig Cells (PMID 26277538)
- Quercetin inhibits the reaction [Vincristine results in decreased superoxide dismutase activity], in Liver (PMID 36808657)
- Quercetin inhibits the reaction [Zinc Oxide analog results in decreased superoxide dismutase activity], in Testis (PMID 27111109)
- Quercetin promotes the reaction [Famotidine inhibits the reaction [Indomethacin results in decreased superoxide dismutase activity]], in Gastric Mucosa (PMID 25926722)
- Quercetin results in increased superoxide dismutase activity, in PC12 Cells (PMID 22524206)
- Quercetin results in increased superoxide dismutase activity, in Testis (PMID 22897171)
- Quercetin affects testosterone biosynthetic process, in Serum (PMID 25882133)
- [Quercetin affects testosterone biosynthetic process] which results in increased abundance of Testosterone, in Serum (PMID 25882133)
- Quercetin inhibits the reaction [[Atrazine affects testosterone biosynthetic process] which results in decreased abundance of Testosterone], in Serum (PMID 29710542)
- Quercetin inhibits the reaction [Cadmium Chloride results in decreased testosterone biosynthetic process], in Plasma (PMID 22356231)
- Quercetin inhibits the reaction [[Diethylhexyl Phthalate affects testosterone biosynthetic process] which results in decreased abundance of Testosterone], in Serum (PMID 25882133)
- Quercetin inhibits the reaction [estradiol 3-benzoate results in decreased testosterone biosynthetic process], in Testis (PMID 24316378)
- Quercetin inhibits the reaction [manganese chloride results in decreased testosterone biosynthetic process], in Cardiovascular System (PMID 28040552)
- Quercetin inhibits the reaction [Petroleum results in decreased testosterone biosynthetic process], in Plasma (PMID 25046308)
- Quercetin inhibits the reaction [Zinc Oxide analog results in decreased testosterone biosynthetic process], in Serum (PMID 27111109)
- Quercetin inhibits the reaction [Rotenone results in decreased thioredoxin-disulfide reductase activity], in Brain (PMID 27252111)
- Quercetin inhibits the reaction [[Cyclophosphamide affects thyroid hormone metabolic process] which results in decreased abundance of Thyroxine], in Serum (PMID 34748891)
- Quercetin inhibits the reaction [[Cyclophosphamide affects thyroid hormone metabolic process] which results in decreased abundance of Triiodothyronine], in Serum (PMID 34748891)
- Quercetin inhibits the reaction [Indomethacin results in increased transepithelial transport], in Intestine, Small, Epithelial Cells, Cell Line (PMID 33276066)
- Quercetin inhibits the reaction [AGT protein results in increased translation], in Myoblasts, Cardiac, Cell Line (PMID 24039778)
- Quercetin inhibits the reaction [Cadmium results in increased triglyceride biosynthetic process], in Heart (PMID 23543441)
- Quercetin inhibits the reaction [Fructose results in increased triglyceride biosynthetic process], in Serum (PMID 19605544)
- Quercetin inhibits the reaction [Streptozocin results in increased triglyceride biosynthetic process], in Plasma (PMID 26690102)
- Quercetin promotes the reaction [[Dietary Carbohydrates co-treated with Dietary Fats] results in increased triglyceride biosynthetic process], in Plasma (PMID 22535755)
- Quercetin results in increased triglyceride biosynthetic process, in Plasma (PMID 22535755)
- Quercetin inhibits the reaction [Doxorubicin results in decreased triglyceride homeostasis], in Serum (PMID 29474904)
- Quercetin inhibits the reaction [[Doxorubicin results in decreased triglyceride homeostasis] which results in increased abundance of Triglycerides], in Serum (PMID 29474904)
- crocin promotes the reaction [Quercetin inhibits the reaction [[[Streptozocin co-treated with Dietary Fats] affects triglyceride metabolic process] which results in increased abundance of Triglycerides]], in Blood (PMID 33021114)
- Quercetin inhibits the reaction [[[Streptozocin co-treated with Dietary Fats] affects triglyceride metabolic process] which results in increased abundance of Triglycerides], in Blood (PMID 33021114)
- Quercetin inhibits the reaction [[[Streptozocin co-treated with Niacinamide] affects triglyceride metabolic process] which results in increased abundance of Triglycerides], in Serum (PMID 37566541)
- Quercetin inhibits the reaction [[Petroleum results in increased abundance of Volatile Organic Compounds] which affects trophoblast giant cell differentiation], in Placenta, Trophoblasts, Giant Cells (PMID 38387710)
- Quercetin inhibits the reaction [cholecystokinin 8 results in increased trypsinogen activation], in Pancreas, Acinar Cells, Cells, Cultured (PMID 24593786)
- Quercetin results in decreased trypsinogen activation, in Pancreas, Acinar Cells, Cells, Cultured (PMID 24593786)
- Quercetin inhibits the reaction [Cyclophosphamide results in increased tryptophan 2,3-dioxygenase activity], in Kidney (PMID 34748891)
- Quercetin inhibits the reaction [Cyclophosphamide results in increased tryptophan 2,3-dioxygenase activity], in Liver (PMID 34748891)
- Quercetin inhibits the reaction [Cadmium Chloride results in decreased urate biosynthetic process], in Urine (PMID 21284339)
- Quercetin inhibits the reaction [Cadmium Chloride results in increased urate biosynthetic process], in Serum (PMID 21284339)
- [Vitamin E co-treated with Ascorbic Acid co-treated with Quercetin] inhibits the reaction [Cadmium Chloride results in decreased urate biosynthetic process], in Urine (PMID 21284339)
- [Vitamin E co-treated with Ascorbic Acid co-treated with Quercetin] inhibits the reaction [Cadmium Chloride results in increased urate biosynthetic process], in Serum (PMID 21284339)
- Quercetin affects the reaction [[Dietary Carbohydrates co-treated with Dietary Fats] affects urate metabolic process], in Plasma (PMID 22535755)
- Quercetin inhibits the reaction [[Cadmium affects urate metabolic process] which results in increased abundance of Uric Acid], in Serum (PMID 36052148)
- Quercetin inhibits the reaction [Doxorubicin results in decreased urate metabolic process], in Kidney (PMID 25411067)
- Quercetin inhibits the reaction [[Vehicle Emissions results in increased abundance of Particulate Matter] which results in decreased urate metabolic process], in Blood (PMID 34751495)
- Quercetin inhibits the reaction [[[Vehicle Emissions results in increased abundance of Particulate Matter] which results in decreased urate metabolic process] which results in increased abundance of Urea], in Blood (PMID 34751495)
- Quercetin inhibits the reaction [Cadmium Chloride affects urea metabolic process], in Serum (PMID 21284339)
- Quercetin inhibits the reaction [Cadmium Chloride affects urea metabolic process], in Urine (PMID 21284339)
- Quercetin inhibits the reaction [[[Streptozocin co-treated with Dietary Fats] affects urea metabolic process] which results in increased abundance of Urea], in Serum (PMID 34922902)
- [Vitamin E co-treated with Ascorbic Acid co-treated with Quercetin] inhibits the reaction [Cadmium Chloride affects urea metabolic process], in Serum (PMID 21284339)
- [Vitamin E co-treated with Ascorbic Acid co-treated with Quercetin] inhibits the reaction [Cadmium Chloride affects urea metabolic process], in Urine (PMID 21284339)
- [Chitosan analog co-treated with Quercetin] inhibits the reaction [ochratoxin A results in increased vacuole organization], in Kidney Tubules, Epithelial Cells (PMID 27923682)
- NGF protein inhibits the reaction [Quercetin inhibits the reaction [Oxygen deficiency results in increased vascular associated smooth muscle cell migration]], in Pulmonary Artery, Myocytes, Smooth Muscle (PMID 26476374)
- Quercetin inhibits the reaction [Oxygen deficiency results in increased vascular associated smooth muscle cell migration], in Pulmonary Artery, Myocytes, Smooth Muscle (PMID 26476374)
- Quercetin inhibits the reaction [AGT protein inhibits the reaction [Acetylcholine inhibits the reaction [Phenylephrine results in increased vasoconstriction]]], in Aorta, Thoracic (PMID 17374653)
- Quercetin inhibits the reaction [[Dietary Fats co-treated with Dietary Carbohydrates] inhibits the reaction [Norepinephrine results in increased vasoconstriction]], in Aorta, Thoracic (PMID 22535755)
- Quercetin inhibits the reaction [Ditiocarb inhibits the reaction [Acetylcholine inhibits the reaction [Phenylephrine results in increased vasoconstriction]]], in Aorta (PMID 18801486)
- Quercetin inhibits the reaction [Ditiocarb inhibits the reaction [Nitric Oxide inhibits the reaction [Phenylephrine results in increased vasoconstriction]]], in Aorta (PMID 18801486)
- Quercetin inhibits the reaction [EDN1 protein inhibits the reaction [Acetylcholine inhibits the reaction [Phenylephrine results in increased vasoconstriction]]], in Aorta (PMID 18801486)
- Quercetin inhibits the reaction [EDN1 protein promotes the reaction [Phenylephrine results in increased vasoconstriction]], in Aorta (PMID 18436224)
- Quercetin inhibits the reaction [Nitric Oxide inhibits the reaction [Phenylephrine results in increased vasoconstriction]], in Aorta (PMID 18801486)
- Quercetin inhibits the reaction [Phenylephrine results in increased vasoconstriction], in Aorta (PMID 18801486)
- Quercetin metabolite inhibits the reaction [Ditiocarb inhibits the reaction [Acetylcholine inhibits the reaction [Phenylephrine results in increased vasoconstriction]]], in Aorta (PMID 18801486)
- Quercetin metabolite inhibits the reaction [Ditiocarb inhibits the reaction [Nitric Oxide inhibits the reaction [Phenylephrine results in increased vasoconstriction]]], in Aorta (PMID 18801486)
- Quercetin inhibits the reaction [[Dietary Fats co-treated with Dietary Carbohydrates] inhibits the reaction [Acetylcholine results in increased vasodilation]], in Aorta, Thoracic (PMID 22535755)
- Quercetin inhibits the reaction [EDN1 protein inhibits the reaction [Acetylcholine results in increased vasodilation]], in Aorta (PMID 18436224)
- Quercetin inhibits the reaction [Nitroprusside results in increased vasodilation], in Aorta, Thoracic (PMID 22535755)
- Quercetin promotes the reaction [Acetylcholine results in increased vasodilation], in Aorta (PMID 16331104)
- Quercetin promotes the reaction [[Dietary Fats co-treated with Dietary Carbohydrates] inhibits the reaction [Nitroprusside results in increased vasodilation]], in Aorta, Thoracic (PMID 22535755)
- Quercetin inhibits the reaction [Cadmium Chloride results in decreased vitamin E biosynthetic process], in Kidney (PMID 21284339)
- Quercetin inhibits the reaction [Cadmium results in decreased vitamin E biosynthetic process], in Heart (PMID 23543441)
- Quercetin inhibits the reaction [Cisplatin results in decreased vitamin E biosynthetic process], in Kidney (PMID 25737657)
- Quercetin results in increased vitamin E biosynthetic process, in Serum (PMID 21565894)
- [Vitamin E co-treated with Ascorbic Acid co-treated with Quercetin] inhibits the reaction [Cadmium Chloride results in decreased vitamin E biosynthetic process], in Kidney (PMID 21284339)
- Quercetin inhibits the reaction [[Ranitidine co-treated with Diclofenac] results in increased xanthine oxidase activity], in Intestines (PMID 28400101)
